Sf3b1: innate immunity interactions
Curated in InnateDB. Organism: Mus musculus.

Complex of 5 interactors (physical association; Clec4e dna). coimmunoprecipitation, T cell, hybridoma cell line, PMID 18776906
Eed interacts with Sf3b1 (physical association). coimmunoprecipitation, stem cell, embryo, PMID 24457600; affinity chromatography technology, PMID 24457600